Gallic Acid (part 2 of 2)
Homo sapiens, Comparative Toxicogenomics Database, MeSH D005707

- Gallic Acid inhibits the reaction [Tretinoin results in increased expression of MMP7 mRNA] (PMID 17928719)
- [Gallic Acid co-treated with gallocatechol co-treated with epigallocatechin gallate co-treated with epicatechin gallate] inhibits the reaction [Hydrogen Peroxide results in decreased expression of ND1 protein] (PMID 29061316)
- [Gallic Acid co-treated with gallocatechol co-treated with epigallocatechin gallate co-treated with epicatechin gallate] inhibits the reaction [Hydrogen Peroxide results in decreased expression of NDUFS1 mRNA] (PMID 29061316)
- [Gallic Acid co-treated with gallocatechol co-treated with epigallocatechin gallate co-treated with epicatechin gallate] affects the localization of NFE2L2 protein (PMID 29061316)
- Gallic Acid inhibits the reaction [Ethanol results in decreased expression of NFE2L2 mRNA] (PMID 30853489)
- Gallic Acid inhibits the reaction [Ethanol results in decreased expression of NFE2L2 protein] (PMID 30853489)
- NFE2L2 protein affects the reaction [Gallic Acid inhibits the reaction [Ethanol results in increased expression of RIPK3 mRNA]] (PMID 30853489)
- Gallic Acid inhibits the reaction [TNF protein results in increased degradation of NFKBIB protein] (PMID 21420233)
- [Gallic Acid co-treated with gallocatechol co-treated with epigallocatechin gallate co-treated with epicatechin gallate] results in increased expression of NQO1 protein (PMID 29061316)
- 1,2-bis(2-aminophenoxy)ethane N,N,N',N'-tetraacetic acid acetoxymethyl ester inhibits the reaction [Gallic Acid results in increased cleavage of PARP1 protein] (PMID 27060209)
- [Gallic Acid co-treated with gallocatechol co-treated with epigallocatechin gallate co-treated with epicatechin gallate] affects the reaction [Hydrogen Peroxide affects the expression of PER1 mRNA] (PMID 29061316)
- [Gallic Acid co-treated with gallocatechol co-treated with epigallocatechin gallate co-treated with epicatechin gallate] affects the reaction [Hydrogen Peroxide affects the expression of PER2 mRNA] (PMID 29061316)
- Gallic Acid inhibits the reaction [Tetradecanoylphorbol Acetate results in increased expression of PTGS2 mRNA] (PMID 24836925)
- Gallic Acid inhibits the reaction [TNF protein results in increased expression of PTGS2 mRNA] (PMID 21420233)
- Gallic Acid promotes the reaction [Imatinib Mesylate results in decreased expression of PTGS2 protein] (PMID 22245431)
- Imatinib Mesylate promotes the reaction [Gallic Acid results in decreased expression of PTGS2 protein] (PMID 22245431)
- Gallic Acid inhibits the reaction [TNF protein affects the localization of and affects the activity of RELA protein] (PMID 21420233)
- RHOB protein results in increased susceptibility to Gallic Acid (PMID 23153558)
- Gallic Acid inhibits the reaction [Ethanol results in increased expression of RIPK1 protein] (PMID 30853489)
- Gallic Acid inhibits the reaction [Ethanol results in increased expression of RIPK3 mRNA] (PMID 30853489)
- Gallic Acid inhibits the reaction [Ethanol results in increased expression of RIPK3 protein] (PMID 30853489)
- Gallic Acid inhibits the reaction [TNF protein results in increased phosphorylation of RPS6KA1 protein] (PMID 21420233)
- Gallic Acid inhibits the reaction [TNF protein results in increased phosphorylation of RPS6KA5 protein] (PMID 21420233)
- Gallic Acid inhibits the reaction [TNF protein results in increased expression of SELE protein] (PMID 30611791)
- [Gallic Acid co-treated with gallocatechol co-treated with epigallocatechin gallate co-treated with epicatechin gallate] affects the reaction [Hydrogen Peroxide affects the expression of SIRT1 protein] (PMID 29061316)
- Gallic Acid inhibits the reaction [SNCA protein binds to SNCA protein] (PMID 20150427)
- Cycloheximide inhibits the reaction [Gallic Acid results in increased expression of SULT1A1 mRNA] (PMID 16308312)
- Dactinomycin inhibits the reaction [Gallic Acid results in increased expression of SULT1A1 mRNA] (PMID 16308312)
- pyrazolanthrone inhibits the reaction [Gallic Acid results in increased expression of SULT1A1 protein] (PMID 16308312)
- SB 203580 inhibits the reaction [Gallic Acid results in increased expression of SULT1A1 protein] (PMID 16308312)
- Gallic Acid inhibits the reaction [TNF protein results in increased expression of VEGFA mRNA] (PMID 21420233)
- Gallic Acid inhibits the reaction [TNF protein results in increased expression of XIAP mRNA] (PMID 21420233)
- [Carboplatin co-treated with Gallic Acid] results in increased expression of TP53 protein (PMID 33002289)
- [Gallic Acid co-treated with Carboplatin] results in increased expression of TP53 mRNA (PMID 33002289)
- [Paclitaxel co-treated with Carboplatin co-treated with Gallic Acid] results in increased expression of TP53 mRNA (PMID 33002289)
- [Paclitaxel co-treated with Carboplatin co-treated with Gallic Acid] results in increased expression of TP53 protein (PMID 33002289)
- [Paclitaxel co-treated with Gallic Acid] results in increased expression of TP53 mRNA (PMID 33002289)
- [Paclitaxel co-treated with Gallic Acid] results in increased expression of TP53 protein (PMID 33002289)
- Gallic Acid inhibits the reaction [Gadolinium promotes the reaction [TRPC5 protein results in increased transport of Calcium]] (PMID 21127073)
- Gallic Acid inhibits the reaction [Hydrogen Peroxide promotes the reaction [TRPC5 protein results in increased transport of Calcium]] (PMID 21127073)
- [Gallic Acid co-treated with gallocatechol co-treated with epigallocatechin gallate co-treated with epicatechin gallate] inhibits the reaction [Hydrogen Peroxide results in decreased expression of UQCRC2 protein] (PMID 29061316)

Effects on cell and tissue processes:
- [Gallic Acid binds to Gold] inhibits the reaction [EGF protein results in increased activation of protein kinase B activity], in Mammary Glands, Human, Cell Line, Tumor (PMID 27634460)
- Gallic Acid inhibits the reaction [EGF protein results in increased activation of protein kinase B activity], in Mammary Glands, Human, Cell Line, Tumor (PMID 27634460)
- [triphenylphosphine binds to n-decyl alcohol binds to Gallic Acid] which results in increased aerobic respiration, in Mammary Glands, Human, Cell Line, Tumor (PMID 27554043)
- Gallic Acid results in increased apoptotic DNA fragmentation, in Lung, Cell Line, Tumor (PMID 10587295)
- 1,2-bis(2-aminophenoxy)ethane N,N,N',N'-tetraacetic acid acetoxymethyl ester inhibits the reaction [Gallic Acid results in increased apoptotic process], in Brain, Cell Line, Tumor (PMID 27060209)
- Acetylcysteine inhibits the reaction [Gallic Acid results in increased apoptotic process], in Brain, Cell Line, Tumor (PMID 27060209)
- alpha-Tocopherol inhibits the reaction [Gallic Acid results in increased apoptotic process], in Lung, Cell Line, Tumor (PMID 10587295)
- BMAL1 protein affects the reaction [[Gallic Acid co-treated with gallocatechol co-treated with epigallocatechin gallate co-treated with epicatechin gallate] inhibits the reaction [Hydrogen Peroxide results in increased apoptotic process]], in Neurons, Cell Line, Tumor (PMID 29061316)
- Boc-D-FMK inhibits the reaction [Gallic Acid results in increased apoptotic process], in Lung, Cell Line, Tumor (PMID 10587295)
- [Gallic Acid co-treated with Carboplatin] results in increased apoptotic process, in MCF-7 Cells (PMID 33002289)
- [Gallic Acid co-treated with gallocatechol co-treated with epigallocatechin gallate co-treated with epicatechin gallate] inhibits the reaction [Hydrogen Peroxide results in increased apoptotic process], in Neurons, Cell Line, Tumor (PMID 29061316)
- [Gallic Acid co-treated with Paclitaxel] results in increased apoptotic process, in MCF-7 Cells (PMID 33002289)
- Gallic Acid results in increased apoptotic process, in Lung, Cell Line, Tumor (PMID 10587295)
- Gallic Acid results in increased apoptotic process, in Leukocytes, Cell Line, Tumor (PMID 9252655)
- Gallic Acid results in increased apoptotic process, in Brain, Cell Line, Tumor (PMID 27060209)
- Gallic Acid results in increased apoptotic process, in MCF-7 Cells (PMID 33002289)
- [Gallic Acid co-treated with gallocatechol co-treated with epigallocatechin gallate co-treated with epicatechin gallate] inhibits the reaction [Hydrogen Peroxide results in decreased ATP biosynthetic process], in Neurons, Cell Line, Tumor (PMID 29061316)
- 1-(2-(3-(4-methoxyphenyl)propoxy)-4-methoxyphenylethyl)-1H-imidazole inhibits the reaction [Gallic Acid affects calcium ion homeostasis], in Brain, Cell Line, Tumor (PMID 27060209)
- 1,2-bis(2-aminophenoxy)ethane N,N,N',N'-tetraacetic acid acetoxymethyl ester inhibits the reaction [Gallic Acid affects calcium ion homeostasis], in Brain, Cell Line, Tumor (PMID 27060209)
- 1-(6-((3-methoxyestra-1,3,5(10)-trien-17-yl)amino)hexyl)-1H-pyrrole-2,5-dione inhibits the reaction [Gallic Acid affects calcium ion homeostasis], in Brain, Cell Line, Tumor (PMID 27060209)
- 2-aminoethoxydiphenyl borate inhibits the reaction [Gallic Acid affects calcium ion homeostasis], in Brain, Cell Line, Tumor (PMID 27060209)
- Econazole inhibits the reaction [Gallic Acid affects calcium ion homeostasis], in Brain, Cell Line, Tumor (PMID 27060209)
- Gallic Acid affects calcium ion homeostasis, in Brain, Cell Line, Tumor (PMID 27060209)
- [Gallic Acid co-treated with gallocatechol co-treated with epigallocatechin gallate co-treated with epicatechin gallate] inhibits the reaction [Hydrogen Peroxide affects calcium ion homeostasis], in Neurons, Cell Line, Tumor (PMID 29061316)
- Gallic Acid results in decreased cell chemotaxis, in Colon, Cell Line, Tumor (PMID 38100242)
- 1,2-bis(2-aminophenoxy)ethane N,N,N',N'-tetraacetic acid acetoxymethyl ester inhibits the reaction [Gallic Acid results in increased cell death], in Brain, Cell Line, Tumor (PMID 27060209)
- Acetylcysteine inhibits the reaction [Gallic Acid results in increased cell death], in Brain, Cell Line, Tumor (PMID 27060209)
- benzyloxycarbonyl-valyl-alanyl-aspartic acid analog inhibits the reaction [Gallic Acid results in increased cell death], in Brain, Cell Line, Tumor (PMID 27060209)
- Gallic Acid analog results in increased cell death, in Stomach, Cell Line, Tumor (PMID 27894855)
- Gallic Acid results in increased cell death, in MCF-7 Cells (PMID 27087131)
- Gallic Acid results in increased cell death, in Brain, Cell Line, Tumor (PMID 27060209)
- Gallic Acid results in increased cell death, in Stomach, Cell Line, Tumor (PMID 27894855)
- Gallic Acid inhibits the reaction [EGF protein results in increased cell migration], in MCF-7 Cells (PMID 27087131)
- Gallic Acid results in decreased cell migration, in Colon, Cell Line, Tumor (PMID 38100242)
- Gallic Acid results in decreased cell population proliferation, in Prostate, Cell Line, Tumor (PMID 24726691)
- Gallic Acid results in decreased cell population proliferation, in Ovary, Cell Line, Tumor (PMID 26530725)
- Gallic Acid results in decreased cell population proliferation, in Colon, Cell Line, Tumor (PMID 38100242)
- [Gallic Acid results in increased susceptibility to Genistein analog] which results in increased cell population proliferation, in Caco-2 Cells (PMID 32926937)
- [Gallic Acid results in increased susceptibility to Genistein] which results in increased cell population proliferation, in Caco-2 Cells (PMID 32926937)
- Gallic Acid results in decreased cell-substrate adhesion, in Colon, Cell Line, Tumor (PMID 38100242)
- [Gallic Acid co-treated with Butyric Acid co-treated with verbascose] results in increased cellular metabolic process, in THP-1 Cells (PMID 33130239)
- Gallic Acid promotes the reaction [[lipopolysaccharide, Escherichia coli O111 B4 co-treated with IFNG protein] results in increased cellular metabolic process], in THP-1 Cells (PMID 33130239)
- Gallic Acid results in decreased cellular metabolic process, in MCF-7 Cells (PMID 33002289)
- Gallic Acid results in increased cellular metabolic process, in THP-1 Cells (PMID 33130239)
- Gallic Acid results in decreased cellular response to UV-B, in HaCaT Cells (PMID 36063024)
- [Gallic Acid results in decreased cellular response to UV-B] which results in decreased melanocyte-stimulating hormone secretion, in HaCaT Cells (PMID 36063024)
- [Gallic Acid binds to Silver Compounds] which results in decreased cellular response to X-ray, in A549 Cells (PMID 29928970)
- [[Gallic Acid binds to Silver Compounds] which results in decreased cellular response to X-ray] which results in decreased expression of CDH2 mRNA, in A549 Cells (PMID 29928970)
- [[Gallic Acid binds to Silver Compounds] which results in decreased cellular response to X-ray] which results in decreased expression of CDH2 protein, in A549 Cells (PMID 29928970)
- [[Gallic Acid binds to Silver Compounds] which results in decreased cellular response to X-ray] which results in decreased expression of SNAI1 mRNA, in A549 Cells (PMID 29928970)
- [[Gallic Acid binds to Silver Compounds] which results in decreased cellular response to X-ray] which results in decreased expression of SNAI1 protein, in A549 Cells (PMID 29928970)
- [[Gallic Acid binds to Silver Compounds] which results in decreased cellular response to X-ray] which results in decreased expression of SNAI2 protein, in A549 Cells (PMID 29928970)
- [[Gallic Acid binds to Silver Compounds] which results in decreased cellular response to X-ray] which results in decreased expression of TGFB1 mRNA, in A549 Cells (PMID 29928970)
- [[Gallic Acid binds to Silver Compounds] which results in decreased cellular response to X-ray] which results in decreased expression of VIM mRNA, in A549 Cells (PMID 29928970)
- [[Gallic Acid binds to Silver Compounds] which results in decreased cellular response to X-ray] which results in decreased expression of VIM protein, in A549 Cells (PMID 29928970)
- [[Gallic Acid binds to Silver Compounds] which results in decreased cellular response to X-ray] which results in increased expression of CDH1 mRNA, in A549 Cells (PMID 29928970)
- [[Gallic Acid binds to Silver Compounds] which results in decreased cellular response to X-ray] which results in increased expression of CDH1 protein, in A549 Cells (PMID 29928970)
- [[Gallic Acid binds to Silver Compounds] which results in decreased cellular response to X-ray] which results in increased expression of TJP1 protein, in A549 Cells (PMID 29928970)
- [[Gallic Acid binds to Silver Compounds] which results in decreased cellular response to X-ray] which results in increased negative regulation of cell migration, in A549 Cells (PMID 29928970)
- [[Gallic Acid binds to Silver Compounds] which results in decreased cellular response to X-ray] which results in increased negative regulation of epithelial to mesenchymal transition, in A549 Cells (PMID 29928970)
- Gallic Acid results in decreased cellular response to X-ray, in A549 Cells (PMID 29928970)
- [Gallic Acid results in decreased cellular response to X-ray] which results in decreased expression of SNAI1 protein, in A549 Cells (PMID 29928970)
- [Gallic Acid results in decreased cellular response to X-ray] which results in increased expression of CDH1 protein, in A549 Cells (PMID 29928970)
- ammonium ferrous sulfate inhibits the reaction [Gallic Acid results in decreased DNA dealkylation involved in DNA repair], in Cell-Free System (PMID 31088072)
- Gallic Acid results in decreased DNA dealkylation involved in DNA repair, in Cell-Free System (PMID 31088072)
- [Gallic Acid results in decreased DNA dealkylation involved in DNA repair] which results in increased abundance of 1-methyladenine, in Cell-Free System (PMID 31088072)
- [Gallic Acid results in decreased DNA dealkylation involved in DNA repair] which results in increased abundance of 3-methylcytosine, in Cell-Free System (PMID 31088072)
- [[Gallic Acid co-treated with Carboplatin] results in increased negative regulation of mitotic cell cycle] which results in increased G0 to G1 transition, in MCF-7 Cells (PMID 33002289)
- [[Gallic Acid co-treated with Paclitaxel] results in increased negative regulation of mitotic cell cycle] which results in increased G0 to G1 transition, in MCF-7 Cells (PMID 33002289)
- [Gallic Acid results in increased negative regulation of mitotic cell cycle] which results in decreased G0 to G1 transition, in MCF-7 Cells (PMID 33002289)
- [[Gallic Acid co-treated with Carboplatin] results in increased negative regulation of mitotic cell cycle] which results in increased G2/M transition of mitotic cell cycle, in MCF-7 Cells (PMID 33002289)
- [[Gallic Acid co-treated with Paclitaxel] results in increased negative regulation of mitotic cell cycle] which results in increased G2/M transition of mitotic cell cycle, in MCF-7 Cells (PMID 33002289)
- [Gallic Acid results in increased negative regulation of mitotic cell cycle] which results in increased G2/M transition of mitotic cell cycle, in MCF-7 Cells (PMID 33002289)
- Gallic Acid affects lactate dehydrogenase activity, in THP-1 Cells (PMID 33130239)
- [Gallic Acid co-treated with Butyric Acid co-treated with verbascose] promotes the reaction [[lipopolysaccharide, Escherichia coli O111 B4 co-treated with IFNG protein] results in increased lactate dehydrogenase activity], in THP-1 Cells (PMID 33130239)
- [Gallic Acid co-treated with Butyric Acid co-treated with verbascose] results in increased lactate dehydrogenase activity, in THP-1 Cells (PMID 33130239)
- Gallic Acid inhibits the reaction [Ethanol results in increased lactate dehydrogenase activity], in Hepatocytes, Cell Line, Transformed, Extracellular Space (PMID 30853489)
- Gallic Acid inhibits the reaction [[lipopolysaccharide, Escherichia coli O111 B4 co-treated with IFNG protein] results in increased lactate dehydrogenase activity], in THP-1 Cells (PMID 33130239)
- NFE2L2 protein affects the reaction [Gallic Acid inhibits the reaction [Ethanol results in increased lactate dehydrogenase activity]], in Hepatocytes, Cell Line, Transformed, Extracellular Space (PMID 30853489)
- Gallic Acid inhibits the reaction [Ethanol results in increased L-aspartate:2-oxoglutarate aminotransferase activity], in Hepatocytes, Cell Line, Transformed, Extracellular Space (PMID 30853489)
- NFE2L2 protein affects the reaction [Gallic Acid inhibits the reaction [Ethanol results in increased L-aspartate:2-oxoglutarate aminotransferase activity]], in Hepatocytes, Cell Line, Transformed, Extracellular Space (PMID 30853489)
- [Gallic Acid co-treated with Carboplatin] results in increased negative regulation of mitotic cell cycle, in MCF-7 Cells (PMID 33002289)
- [Gallic Acid co-treated with Paclitaxel] results in increased negative regulation of mitotic cell cycle, in MCF-7 Cells (PMID 33002289)
- Gallic Acid results in increased negative regulation of mitotic cell cycle, in MCF-7 Cells (PMID 33002289)
- [Gallic Acid co-treated with Butyric Acid co-treated with verbascose] inhibits the reaction [[[lipopolysaccharide, Escherichia coli O111 B4 co-treated with IFNG protein] affects nitrogen compound metabolic process] which results in increased secretion of Nitrites], in THP-1 Cells (PMID 33130239)
- Gallic Acid inhibits the reaction [[[lipopolysaccharide, Escherichia coli O111 B4 co-treated with IFNG protein] affects nitrogen compound metabolic process] which results in increased secretion of Nitrites], in THP-1 Cells (PMID 33130239)
- Gallic Acid results in increased positive regulation of apoptotic process, in HeLa Cells (PMID 34408198)
- [triphenylphosphine binds to n-decyl alcohol binds to Gallic Acid] which results in decreased positive regulation of ATP biosynthetic process, in Mammary Glands, Human, Cell Line, Tumor (PMID 27554043)
- [triphenylphosphine binds to n-decyl alcohol binds to Gallic Acid] which results in increased positive regulation of cell death, in Mammary Glands, Human, Cell Line, Tumor (PMID 27554043)
- [Gallic Acid binds to Gold] inhibits the reaction [EGF protein results in increased positive regulation of cell migration], in Mammary Glands, Human, Cell Line, Tumor (PMID 27634460)
- Gallic Acid inhibits the reaction [EGF protein results in increased positive regulation of cell migration], in Mammary Glands, Human, Cell Line, Tumor (PMID 27634460)
- Gallic Acid results in increased positive regulation of cysteine-type endopeptidase activity involved in apoptotic process, in HeLa Cells (PMID 34408198)
- [Gallic Acid binds to Gold] inhibits the reaction [EGF protein results in increased positive regulation of ERK1 and ERK2 cascade], in Mammary Glands, Human, Cell Line, Tumor (PMID 27634460)
- Gallic Acid inhibits the reaction [EGF protein results in increased positive regulation of ERK1 and ERK2 cascade], in Mammary Glands, Human, Cell Line, Tumor (PMID 27634460)
- MAP2K1 inhibits the reaction [[Gallic Acid binds to Gold] inhibits the reaction [EGF protein results in increased positive regulation of ERK1 and ERK2 cascade]], in Mammary Glands, Human, Cell Line, Tumor (PMID 27634460)
- Gallic Acid inhibits the reaction [TNF protein results in increased positive regulation of heterotypic cell-cell adhesion], in THP-1 Cells, Human Umbilical Vein Endothelial Cells (PMID 30611791)
- [triphenylphosphine binds to n-decyl alcohol binds to Gallic Acid] which results in decreased positive regulation of mitochondrial membrane potential, in Mammary Glands, Human, Cell Line, Tumor (PMID 27554043)
- [triphenylphosphine binds to n-decyl alcohol binds to Gallic Acid] which results in increased positive regulation of reactive oxygen species biosynthetic process, in Mammary Glands, Human, Cell Line, Tumor (PMID 27554043)
- BMAL1 protein affects the reaction [[Gallic Acid co-treated with gallocatechol co-treated with epigallocatechin gallate co-treated with epicatechin gallate] inhibits the reaction [Hydrogen Peroxide results in increased reactive oxygen species biosynthetic process]], in Neurons, Cell Line, Tumor (PMID 29061316)
- [Gallic Acid co-treated with gallocatechol co-treated with epigallocatechin gallate co-treated with epicatechin gallate] inhibits the reaction [Hydrogen Peroxide results in increased reactive oxygen species biosynthetic process], in Neurons, Cell Line, Tumor (PMID 29061316)
- Gallic Acid results in increased reactive oxygen species biosynthetic process, in Brain, Cell Line, Tumor (PMID 27060209)
- [Gallic Acid co-treated with Butyric Acid co-treated with verbascose co-treated with IFNG protein] affects reactive oxygen species metabolic process, in Caco-2 Cells (PMID 33130239)
- [[Gallic Acid co-treated with Butyric Acid co-treated with verbascose co-treated with IFNG protein] affects reactive oxygen species metabolic process] which results in increased abundance of Reactive Oxygen Species, in Caco-2 Cells (PMID 33130239)
- [Gallic Acid co-treated with IFNG protein] affects reactive oxygen species metabolic process, in Caco-2 Cells (PMID 33130239)
- [[Gallic Acid co-treated with IFNG protein] affects reactive oxygen species metabolic process] which results in decreased abundance of Reactive Oxygen Species, in Caco-2 Cells (PMID 33130239)
- [Gallic Acid co-treated with IFNG protein co-treated with lipopolysaccharide, Escherichia coli O111 B4] affects reactive oxygen species metabolic process, in THP-1 Cells (PMID 33130239)
- [[Gallic Acid co-treated with IFNG protein co-treated with lipopolysaccharide, Escherichia coli O111 B4] affects reactive oxygen species metabolic process] which results in increased abundance of Reactive Oxygen Species, in THP-1 Cells (PMID 33130239)
- 1,2-bis(2-aminophenoxy)ethane N,N,N',N'-tetraacetic acid acetoxymethyl ester inhibits the reaction [Gallic Acid affects regulation of mitochondrial membrane potential], in Brain, Cell Line, Tumor (PMID 27060209)
- BMAL1 protein affects the reaction [[Gallic Acid co-treated with gallocatechol co-treated with epigallocatechin gallate co-treated with epicatechin gallate] inhibits the reaction [Hydrogen Peroxide affects regulation of mitochondrial membrane potential]], in Neurons, Cell Line, Tumor (PMID 29061316)
- Gallic Acid affects regulation of mitochondrial membrane potential, in Brain, Cell Line, Tumor (PMID 27060209)
- [Gallic Acid co-treated with gallocatechol co-treated with epigallocatechin gallate co-treated with epicatechin gallate] inhibits the reaction [Hydrogen Peroxide affects regulation of mitochondrial membrane potential], in Neurons, Cell Line, Tumor (PMID 29061316)
